The canonical Notch signaling pathway
KSHV and the Role of Notch Receptor Dysregulation in Disease Progression. Jennifer L. DeCotiis, et al. Pathogens. 2017 Sep;6(3):34. PMC5617991, F7

The canonical Notch signaling pathway. Jagged- and Delta-like ligands (dark blue) expressed on the surface of neighboring cells induce the proteolytic cleavage of the Notch extracellular domain (teal) from the intracellular domain (purple) by A Disintegrin and Metalloprotease (ADAM) and γ-secretase (lightning bolts). Following cleavage, the intracellular domain translocates to the nucleus where it associates with RBP-Jk (orange circle) to release the transcriptional co-repressors (red hexagon) and recruit co-activators (green hexagon and circle). These co-activators change the epigenetic landscape, allowing transcription to occur. NICD, Notch intracellular domain.

Candidate Homo sapiens genes, from OCR of the figure and alias matching: RBPJ, NOTCH1, NOTCH4, NOTCH2, NOTCH3, MAML1
